MNXR103442: Retinol dehydrogenase (9-cis,NADPH)

Reaction: 9-cis-retinol + NADP(+) = 9-cis-retinal + H(+) + NADPH
Mass and charge balanced.
EC numbers: 1.1.1.-; 1.1.1.105 (all-trans-retinol dehydrogenase (NAD(+))); 1.1.1.21 (aldose reductase)

The same reaction in each source database:
- BiGG RDH2a (Retinol dehydrogenase (9-cis,NADPH)): H+ + Nicotinamide adenine dinucleotide phosphate - reduced + Cis-9-retinal = Nicotinamide adenine dinucleotide phosphate + 9-cis-retinol
- KEGG R08383: 9-cis-Retinol + NADP+ <=> 9-cis-Retinal + NADPH + H+
- Rhea 54916: 9-cis-retinol + NADP(+) = 9-cis-retinal + NADPH + H(+)
- SABIO-RK 10183: H+ + NADPH + 9-cis-Retinal = NADP+ + 9-cis-Retinol
- ModelSEED rxn11894 (R08383): NADP + 9-cis-Retinol = NADPH + H+ + 9-cis-Retinal
- VMH RDH2a: Nicotinamide adenine dinucleotide phosphate + 9-cis-retinol => h + Nicotinamide adenine dinucleotide phosphate - reduced + all-trans-retinal
